YPR158W-A (SGD:S000007363)
Organism: Saccharomyces cerevisiae S288C
Type: Gene Ontology causal activity model

Annotated activities:
- YPR158W-A has RNA binding [PMID 9582191]
- YPR158W-A acts in retrotransposition [PMID 9582191]
Other statements:
- YPR158W-A (located in retrotransposon nucleocapsid) [PMID 9582191]